MNXR187104: berbamunine synthase

Reaction: berbamunine (MNXM3218) + Flavin (MNXM729101) + 2 H2O (WATER) = (R)-N-methylcoclaurine (MNXM6558) + Reduced flavin (MNXM728242) + O2 (MNXM735438) + (S)-N-methylcoclaurine (MNXM934)
Not balanced or not checked.
EC numbers: 1.14.19.66 (berbamunine synthase)

The same reaction in each source database:
- ModelSEED rxn46839: O2 + (S)-N-Methylcoclaurine + (R)-N-Methylcoclaurine + Reduced flavin = 2 H2O + H+ + Berbamunine + Flavin
